10 reactions in ModelSEED biochemistry, ordered through shared intermediates.

1. L-aspartate:oxygen oxidoreductase (rxn00338): O2 + L-Aspartate => H2O2 + Iminoaspartate. EC 1.4.3.16
2. glycerone phosphate:iminosuccinate alkyltransferase (cyclizing) (rxn02988): Glycerone-phosphate + Iminoaspartate => 2 H2O + Phosphate + H+ + Quinolinate. EC 2.5.1.72
3. Nicotinate-nucleotide:pyrophosphate phosphoribosyltransferase (carboxylating) (rxn02402): CO2 + PPi + Nicotinate ribonucleotide <=> 2 H+ + PRPP + Quinolinate. EC 2.4.2.19
4. RXN-8444.c (rxn24929): H2O + Nicotinate ribonucleotide => H+ + ribose-5-phosphate + Niacin. EC 3.2.2.-
5. nicotinate dehydrogenase (rxn23348): NADPH + H+ + Niacin <=> NADP + 3,6-Dihydronicotinic acid
6. 3,6-dihydronicotinate decarboxylase (rxn23349): 2 H+ + 3,6-Dihydronicotinic acid => CO2 + 1,2-dihydropyrimidine
7. 3,6-dihydroxynicotinate synthase (rxn23350): 1-Methylpyrrolinium + 1,2-dihydropyrimidine <=> 3,6-dihydroxynicotine
8. nicotine dehydrogenase (rxn23351): NADP + 3,6-dihydroxynicotine => NADPH + 3 H+ + Nicotine
9. R06738 (rxn04569): Nicotine => Nornicotine
10. unnamed reaction (rxn43589): 2 O2 + Nicotine + 2 Reduced flavin <=> 2 H2O + Formate + 3 H+ + Nornicotine + 2 Flavin

The MetaCyc pathway above is nicotine biosynthesis.
Classes: Pyrrolidine, Piperidine and Pyridine Alkaloid Biosynthesis; Alkaloid Biosynthesis; Nitrogen-Containing Secondary Compound Biosynthesis; Secondary Metabolite Biosynthesis
Contained in: superpathway of nicotine biosynthesis